Transcription factor: DRGX (dorsal root ganglia homeobox)
Organism: Homo sapiens
Source: CollecTRI
Content: signed transcription factor to target gene interactions collected from curated and text-mined resources

Targets with no sign in the literature, counted as activated by default (2):
- DRGX (dorsal root ganglia homeobox): ExTRI; PMID 25131932
- RGMB (repulsive guidance molecule BMP co-receptor b): GEREDB; PMID 14985445
